# hsa-miR-4749-5p

Organism: Homo sapiens
Source: miRTarBase
Content: experimentally tested microRNA to target interactions; genes are those of the organism named

Weak evidence from HITS-CLIP, PMID 19536157 (2):
C3orf36, TGFA

Weak evidence from HITS-CLIP, PMID 23313552 (1):
FNDC3B

Weak evidence from HITS-CLIP, PMID 23824327 (3):
PAK4, RAB17, HOXD11

Weak evidence from HITS-CLIP, PMID 24906430 (1):
CACNA1A

Weak evidence from HITS-CLIP, PMID 28735896 (1):
- REG3A (regenerating family member 3 alpha)

Weak evidence from PAR-CLIP, PMID 20371350 (6):
- F2R (coagulation factor II thrombin receptor)
- RGS5 (regulator of G protein signaling 5)
- NFIX (nuclear factor I X)
- CTTN (cortactin)
- CC2D1B (coiled-coil and C2 domain containing 1B)
- FSCN1 (fascin actin-bundling protein 1)

Weak evidence from PAR-CLIP, PMID 22012620 (2):
- SIGLEC12 (sialic acid binding Ig like lectin 12)
- SPRING1 (SREBF pathway regulator in golgi 1)

Weak evidence from PAR-CLIP, PMID 22291592 (1):
PDE4C

Weak evidence from PAR-CLIP, PMID 23446348 (1):
- INKA2 (inka box actin regulator 2)

Weak evidence from PAR-CLIP, PMID 23592263 (33):
- CLCN7 (Cl-/H+ antiporter 7)
- GNAI2 (G protein subunit alpha i2)
- H2AX (H2A.X variant histone)
- OTUB1 (OTU deubiquitinase, ubiquitin aldehyde binding 1)
- HCFC1 (host cell factor C1)
- HIC1 (HIC ZBTB transcriptional repressor 1)
- TULP1 (TUB like protein 1)
- SRCIN1 (SRC kinase signaling inhibitor 1)
- PDZD4 (PDZ domain containing 4)
- VGLL4 (vestigial like family member 4)
- SLC9A3 (solute carrier family 9 member A3)
- PPTC7 (protein phosphatase targeting COQ7)
- SEMA3F (semaphorin 3F)
- MKNK2 (MAPK interacting serine/threonine kinase 2)
- SLC47A1 (solute carrier family 47 member 1)
- GPR20 (G protein-coupled receptor 20)
- ASB6 (ankyrin repeat and SOCS box containing 6)
- TOR4A (torsin family 4 member A)
- MLLT1 (MLLT1 super elongation complex subunit)
- CASZ1 (castor zinc finger 1)
- KDM6B (lysine demethylase 6B)
- DISC1 (DISC1 scaffold protein)
- EFHD2 (EF-hand domain family member D2)
- BARHL1 (BarH like homeobox 1)
- ARHGAP31 (Rho GTPase activating protein 31)
- THSD4 (thrombospondin type 1 domain containing 4)
- YIPF2 (Yip1 domain family member 2)
- SCAMP4 (secretory carrier membrane protein 4)
- CALR (calreticulin)
- TACC3 (transforming acidic coiled-coil containing protein 3)
- LHFPL3 (LHFPL tetraspan subfamily member 3)
- PER1 (period circadian regulator 1)
- GRB2 (growth factor receptor bound protein 2)

Weak evidence from PAR-CLIP, PMID 24398324 (4):
KMT2D, SLC10A7, ANKRD45, CTC1

Weak evidence from PAR-CLIP, PMID 26701625 (25):
AKT1S1 ARHGAP39 ARL8A C1D CHERP CLU DUSP14 GATAD2A HOXD3 LTBP4 MAFK MRPL44 NECTIN1 NFAT5 PEX26 SBF1 SBK1 SENP2 SH3BGRL3 SLC7A5 SPECC1L ZCCHC3 ZNF516 ZNF562 ZNF787

Weak evidence from PAR-CLIP, PMID 27292025 (3):
- GIPC1 (GIPC PDZ domain containing family member 1)
- OTUD4 (OTU deubiquitinase 4)
- TMEM184B (transmembrane protein 184B)
